# S6BAM6
Organism: Homo sapiens

Complexes listed under this subunit:
- A2NUT2, S6BAM6 [PDB; PDB:5wkz]